# Transketolase 1 (TKL1, YPR074C, UniProt P23254); also called TK 1

Organism: Saccharomyces cerevisiae S288C
EC: 2.2.1.1
General function: Involved in catalytic activity
Specific function: Sedoheptulose 7-phosphate + D-glyceraldehyde 3-phosphate = D-ribose 5-phosphate + D-xylulose 5-phosphate

## Pathways
Riboneogenesis (PW002511); xylitol degradation (PW002433); Pentose phosphate pathway (ec00030)

## Reactions
Xylulose 5-phosphate + D-Ribose 5-phosphate => L-Glyceraldehyde 3-phosphate + D-Sedoheptulose 7-phosphate

## Metabolites
Fructose 6-phosphate; D-Glyceraldehyde 3-phosphate; D-Ribose 5-phosphate; D-Sedoheptulose 7-phosphate; D-Erythrose 4-phosphate; Xylulose 5-phosphate; alpha-D-ribose 5-phosphate; Sedoheptulose 7-phosphate; Beta-D-Fructose 6-phosphate; β-D-fructofuranose 6-phosphate

## Gene Ontology
Function: catalytic activity; transferase activity; transferase activity, transferring aldehyde or ketonic groups; transketolase activity
Process: metabolic process

## References
PMID 1737042, PMID 8226984, PMID 9169875, PMID 1812485, PMID 9119035, PMID 14562106, PMID 15665377, PMID 17330950, PMID 17287358, PMID 18407956, PMID 1628611, PMID 8176731, PMID 9398292, PMID 8521838